Organism: Homo sapiens
Source: UniProt family, family

Members (48):
- AR, ESR1, ESR2, ESRRA, ESRRB, ESRRG, HNF4A, HNF4G, NR0B1, NR0B2, NR1D1, NR1D2, NR1H2, NR1H3, NR1H4, NR1I2, NR1I3, NR2C1, NR2C2, NR2E1, NR2E3, NR2F1, NR2F2, NR2F6, NR3C1, NR3C2, NR4A1, NR4A2, NR4A3, NR5A1, NR5A2, NR6A1, PGR, PPARA, PPARD, PPARG, RARA, RARB, RARG, RORA, RORB, RORC, RXRA, RXRB, RXRG, THRA, THRB, VDR

Category: Nuclear hormone receptor